A numerical model of the renal distal tubule (CellML model)

Publication: PMID 10362782

This is the CellML description of Chang and Fujita's 1999 numerical model of the renal distal tubule. It should be noted that the initial conditions used in this description represent those in the early distal tubule. For model representations of the late distal tublule, these initial values should be replaced with those listed in the original paper for the late distal tubule.
ABSTRACT: A numerical model of the rat distal tubule was developed to simulate water and solute transport in this nephron segment. This model incorporates the following: 1) Na-Cl cotransporter, K-Cl cotransporter, Na channel, K channel, and Cl channel in the luminal membrane; 2) Na-K-ATPase, K channel, and Cl channel in the basolateral membrane; and 3) conductances for Na, K, and Cl in the paracellular pathway. Transport rates were calculated using kinetic equations. Axial heterogeneity was represented by partitioning the model into two subsegments with different sets of model parameters. Model equations derived from the principles of mass conservation and electrical neutrality were solved numerically. Values of the model parameters were adjusted to minimize a penalty function that was devised to quantify the difference between model predictions and experimental results. The developed model could simulate the water and solute transport of the distal tubule in the normal state, as well as in conditions including thiazide or amiloride application and various levels of sodium load and tubular flow rate.
The complete original paper reference is cited below:
A numerical model of the renal distal tubule, Hangil Chang and Toshiro Fujita, 1999, American Journal of Physiology , 276, F952-F959. (PDF and full text versions of the article are available to subscribers on the journal website.) PubMed ID: 10362782

Component constants
  values: R = 0.008314 J per mmol K, T = 310 K, F = 96.48 C per mmol, C_s_Na = 0.1438 mmol per cm3, C_s_K = 0.00425 mmol per cm3, C_s_Cl = 0.112 mmol per cm3, C_s_Imp = 0.04525 mmol per cm3, psi_s = 0 volt
Component mc_sodium_flux
  values: P_mc_Na = 3.27e-06 cm per s, K_mc_NaCl_max = 3.21e-05 mmol per cm2 s, K_mc_Na_NaCl = 0.0511 mmol per cm3, K_mc_Cl_NaCl = 0.0192 mmol per cm3
  J_mc_Na = J_mc_NaCl + G_mc_Na
  G_mc_Na = P_mc_Na * F * (psi_m - psi_c) / (R * T) * (C_m_Na - C_c_Na * exp((-F / (R * T)) * (psi_m - psi_c))) / (1 - exp((-F / (R * T)) * (psi_m - psi_c)))
  J_mc_NaCl = K_mc_NaCl_max * (C_m_Na / K_mc_Na_NaCl * C_m_Cl / K_mc_Cl_NaCl - C_c_Na / K_mc_Na_NaCl * C_c_Cl / K_mc_Cl_NaCl) / ((1 + C_m_Na / K_mc_Na_NaCl * C_m_Cl / K_mc_Cl_NaCl) * (1 + C_c_Na / K_mc_Na_NaCl) * (1 + C_c_Cl / K_mc_Cl_NaCl) + (1 + C_c_Na / K_mc_Na_NaCl * C_c_Cl / K_mc_Cl_NaCl) * (1 + C_m_Na / K_mc_Na_NaCl) * (1 + C_m_Cl / K_mc_Cl_NaCl))
Component mc_potassium_flux
  values: K_mc_KCl_max = 6.31e-08 mmol per cm2 s, K_mc_K_KCl = 0.053 mmol per cm3, K_mc_Cl_KCl = 0.0213 mmol per cm3, P_mc_K = 4.9e-07 cm per s
  J_mc_K = J_mc_KCl + G_mc_K
  G_mc_K = P_mc_K * F * (psi_m - psi_c) / (R * T) * (C_m_K - C_c_K * exp((-F / (R * T)) * (psi_m - psi_c))) / (1 - exp((-F / (R * T)) * (psi_m - psi_c)))
  J_mc_KCl = K_mc_KCl_max * (C_m_K / K_mc_K_KCl * C_m_Cl / K_mc_Cl_KCl - C_c_K / K_mc_K_KCl * C_c_Cl / K_mc_Cl_KCl) / ((1 + C_m_K / K_mc_K_KCl * C_m_Cl / K_mc_Cl_KCl) * (1 + C_c_K / K_mc_K_KCl) * (1 + C_c_Cl / K_mc_Cl_KCl) + (1 + C_c_K / K_mc_K_KCl * C_c_Cl / K_mc_Cl_KCl) * (1 + C_m_K / K_mc_K_KCl) * (1 + C_m_Cl / K_mc_Cl_KCl))
Component mc_chloride_flux
  values: P_mc_Cl = 1.43e-06 cm per s
  J_mc_Cl = J_mc_NaCl + J_mc_KCl + G_mc_Cl
  G_mc_Cl = P_mc_Cl * (-1) * F * (psi_m - psi_c) / (R * T) * (C_m_Cl - C_c_Cl * exp((-(-1) * F / (R * T)) * (psi_m - psi_c))) / (1 - exp((-(-1) * F / (R * T)) * (psi_m - psi_c)))
Component sc_sodium_flux
  values: J_a_max = 2.69e-06 mmol per cm2 s, K_Na_ATPase = 0.012 mmol per cm3
  J_sc_Na = (-3) * J_a
  J_a = J_a_max * 1 / (1 + (K_Na_ATPase / C_c_Na)^3)
Component sc_potassium_flux
  values: P_sc_K = 0.000474 cm per s
  J_sc_K = 2 * J_a + G_sc_K
  G_sc_K = P_sc_K * F * (psi_s - psi_c) / (R * T) * (C_s_K - C_c_K * exp((-F / (R * T)) * (psi_s - psi_c))) / (1 - exp((-F / (R * T)) * (psi_s - psi_c)))
Component sc_chloride_flux
  values: P_sc_Cl = 9.16e-05 cm per s
  J_sc_Cl = G_sc_Cl
  G_sc_Cl = P_sc_Cl * (-1) * F * (psi_s - psi_c) / (R * T) * (C_s_Cl - C_c_Cl * exp((-(-1) * F / (R * T)) * (psi_s - psi_c))) / (1 - exp((-(-1) * F / (R * T)) * (psi_s - psi_c)))
Component ms_sodium_flux
  values: P_ms_Na = 4.8e-06 cm per s
  J_ms_Na = G_ms_Na
  G_ms_Na = P_ms_Na * F * (psi_m - psi_s) / (R * T) * (C_m_Na - C_s_Na * exp((-F / (R * T)) * (psi_m - psi_s))) / (1 - exp((-F / (R * T)) * (psi_m - psi_s)))
Component ms_potassium_flux
  values: P_ms_K = 4.8e-06 cm per s
  J_ms_K = G_ms_K
  G_ms_K = P_ms_K * F * (psi_m - psi_s) / (R * T) * (C_m_K - C_s_K * exp((-F / (R * T)) * (psi_m - psi_s))) / (1 - exp((-F / (R * T)) * (psi_m - psi_s)))
Component ms_chloride_flux
  values: P_ms_Cl = 2.4e-06 cm per s
  J_ms_Cl = G_ms_Cl
  G_ms_Cl = P_ms_Cl * (-1) * F * (psi_m - psi_s) / (R * T) * (C_m_Cl - C_s_Cl * exp((-(-1) * F / (R * T)) * (psi_m - psi_s))) / (1 - exp((-(-1) * F / (R * T)) * (psi_m - psi_s)))
Component total_transepithelial_sodium_flux
  J_Na = J_mc_Na + J_ms_Na
Component total_transepithelial_potassium_flux
  J_K = J_mc_K + J_ms_K
Component total_transepithelial_chloride_flux
  J_Cl = J_mc_Cl + J_ms_Cl
Component mc_transepithelial_volume_flux
  values: L_mc_v = 5.22e-09 cm per s mmHg
  J_mc_v = L_mc_v * R * T * (Osm_m - Osm_c)
  Osm_m = C_m_Na + C_m_K + C_m_Cl + C_m_Imp
Component ms_transepithelial_volume_flux
  values: L_ms_v = 0 cm per s mmHg
  J_ms_v = L_ms_v * R * T * (Osm_m - Osm_s)
  Osm_m = C_m_Na + C_m_K + C_m_Cl + C_m_Imp
Component sc_transepithelial_volume_flux
  values: L_sc_v = 5.22e-07 cm per s mmHg
  J_sc_v = L_sc_v * R * T * (Osm_s - Osm_c)
  Osm_s = C_s_Na + C_s_K + C_s_Cl + C_s_Imp
Component total_transepithelial_volume_flux
  J_v = J_mc_v + J_ms_v